A KEGG ortholog group

Functional classification:
* KEGG Orthology (KO) > Brite Hierarchies > Protein families: metabolism > Protein phosphatases and associated proteins
* Protein phosphatases and associated proteins > Protein serine/threonine phosphatases > Phosphoprotein phosphatases (PPPs) > Protein phosphatase-1 > PP1-interacting proteins (PIPs)

Name of this ortholog: mRNA (2'-O-methyladenosine-N6-)-methyltransferase
KEGG ortholog K17584
Symbol: PCIF1
EC: 2.1.1.62

Genes in model organisms:
* Homo sapiens (human): PCIF1
* Mus musculus (house mouse): Pcif1
* Drosophila melanogaster (fruit fly): Pcif1
* Rattus norvegicus (rat): Pcif1
* Danio rerio (zebrafish): pcif1

References:
* Fan H et al. PCIF1, a novel human WW domain-containing protein, interacts with the phosphorylated RNA polymerase II. Biochem Biophys Res Commun 301:378-85 (2003) doi:10.1016/S0006-291X(02)03015-2
